MIR181D (Homo sapiens): relations recorded in Comparative Toxicogenomics Database

MIR181D is affected by 17beta-estradiol [PMID 30328349]; Arsenic Trioxide [PMID 22072212]; Benzo[k]fluoranthene [PMID 23993976]; all-trans-retinoic acid [PMID 18941112]; amphotericin B [PMID 28534445]; benzo[a]pyrene [PMID 27901495]; cadmium dichloride [PMID 27510461]; formaldehyde [PMID 21147603]; hydrogen peroxide [PMID 26339600]; paracetamol [PMID 29067470]; progesterone [PMID 22950660, 30328349]; sodium arsenite [PMID 24431212, 29207610]; tetraphene [PMID 23993976].